MME1 (SGD:S000004776)
GO-CAM causal activity model. Organism: Saccharomyces cerevisiae S288C.

Annotated activities:
- MME1 has magnesium ion transmembrane transporter activity [direct assay: PMID 25585246]
- MME1 acts in magnesium ion export from mitochondrion [mutant phenotype: PMID 25585246]
- MME1 acts in magnesium ion transport [direct assay: PMID 25585246]
Other statements:
- MME1 (located in mitochondrial inner membrane) [direct assay: PMID 25585246]